MNXR146124: reaction in the MetaNetX namespace

Reaction: acyl carrier protein + Phenolic phthiocerol precursor = Phenolic phthiocerol precursor bound ACP + H2O
Not balanced or not checked.
Compounds:
- acyl carrier protein (named as in the source reaction)
- Phenolic phthiocerol precursor (MNXM7640; biggM:prepphth)
- Phenolic phthiocerol precursor bound ACP (MNXM7641; biggM:prepphthACP)
- H2O (WATER; mnx:WATER), H2O, charge 0, SMILES [H]O[H]

The same reaction in each source database:
- BiGG PREPPACPH: Acyl carrier protein + H+ + Phenolic phthiocerol precursor = H2O H2O + Phenolic phthiocerol precursor bound ACP
